Pathway figure: Architecture and Dynamics of the Wounding-Induced Gene Regulatory Network During the Oolong Tea Manufacturing Process (Camellia sinensis)
Paper: Architecture and Dynamics of the Wounding-Induced Gene Regulatory Network During the Oolong Tea Manufacturing Process (Camellia sinensis). Yucheng Zheng, et al. Front Plant Sci. 2021;12:788469. PMC8829136, F5

Caption: Co-expression network of wounding-induced volatile formation. (A) Hierarchical clustering tree of DEGs based on WGCNA analysis. Each short black line (“leaf”) represents an individual gene. Different colored boxes below the hierarchical clustering tree represent genes with similar expression patterns, and these genes were clustered based on dissimilarity measures. Cut tree represents the cut height of the cluster tree; Merged dynamic represents further merge similar modules according to module eigengene. (B) Correlation heat map of four volatile substances and each module. Red and blue indicate high and low correlations, respectively. “*” indicates a significant correlation between the module and volatile substances (p < 0.05). The correlation value has been scaled. (C) Co-expression network diagram of candidate genes. The left side shows the TF-gene regulation network. When the weight value is greater than 0.5, we believe that there is a regulatory relationship between the candidate genes and TFs. The red dots represent the LOX, TSB, and TPS, respectively. The left side shows the KEGG undirected network diagram. The structural genes that have a potential relationship with candidate genes (weight value < 0.15) were chosen to construct a KEGG undirected network. The node size and color represents the number of genes enriched into the pathway. The larger purple node represents more genes in this pathway, and smaller yellow circles represent fewer genes.
